6-hydroxycyclohex-1-ene-1-carbonyl-CoA dehydrogenase
Rhea reaction RHEA:18265

Enzyme classification: EC 1.1.1.368, 6-hydroxycyclohex-1-ene-1-carbonyl-CoA dehydrogenase
Equation: 6-hydroxycyclohex-1-ene-1-carbonyl-CoA + NAD(+) = 6-oxocyclohex-1-ene-1-carbonyl-CoA + NADH + H(+)
Left side:
- 6-hydroxycyclohex-1-ene-1-carbonyl-CoA [6-hydroxycyclohex-1-ene-1-carbonyl-CoA(4−)]: CHEBI:57361; formula C28H40N7O18P3S, charge -4; SMILES CC(C)(COP(=O)([O-])OP(=O)([O-])OC[C@H]1O[C@@H](n2cnc3c(N)ncnc32)[C@H](O)[C@@H]1OP(=O)([O-])[O-])[C@@H](O)C(=O)NCCC(=O)NCCSC(=O)C1=CCCCC1O
- NAD(+) [NAD(1−)]: CHEBI:57540; formula C21H26N7O14P2, charge -1; SMILES NC(=O)c1ccc[n+]([C@@H]2O[C@H](COP(=O)([O-])OP(=O)([O-])OC[C@H]3O[C@@H](n4cnc5c(N)ncnc54)[C@H](O)[C@@H]3O)[C@@H](O)[C@H]2O)c1
Right side:
- 6-oxocyclohex-1-ene-1-carbonyl-CoA [6-oxocyclohex-1-ene-1-carbonyl-CoA(4−)]: CHEBI:76526; formula C28H38N7O18P3S, charge -4; SMILES CC(C)(COP(=O)([O-])OP(=O)([O-])OC[C@H]1O[C@@H](n2cnc3c(N)ncnc32)[C@H](O)[C@@H]1OP(=O)([O-])[O-])[C@@H](O)C(=O)NCCC(=O)NCCSC(=O)C1=CCCCC1=O
- NADH [NADH(2−)]: CHEBI:57945; formula C21H27N7O14P2, charge -2; SMILES NC(=O)C1=CN([C@@H]2O[C@H](COP(=O)([O-])OP(=O)([O-])OC[C@H]3O[C@@H](n4cnc5c(N)ncnc54)[C@H](O)[C@@H]3O)[C@@H](O)[C@H]2O)C=CC1
- H(+) [hydron]: CHEBI:15378; formula H, charge 1; SMILES [H+]
Reaction SMILES (left to right): CC(C)(COP(=O)([O-])OP(=O)([O-])OC[C@H]1O[C@@H](N2C=NC3=C2N=CN=C3N)[C@H](O)[C@@H]1OP(=O)([O-])[O-])[C@@H](O)C(=O)NCCC(=O)NCCSC(=O)C1=CCCCC1O.NC(=O)C1=CC=C[N+]([C@@H]2O[C@H](COP(=O)([O-])OP(=O)([O-])OC[C@H]3O[C@@H](N4C=NC5=C4N=CN=C5N)[C@H](O)[C@@H]3O)[C@@H](O)[C@H]2O)=C1>>CC(C)(COP(=O)([O-])OP(=O)([O-])OC[C@H]1O[C@@H](N2C=NC3=C2N=CN=C3N)[C@H](O)[C@@H]1OP(=O)([O-])[O-])[C@@H](O)C(=O)NCCC(=O)NCCSC(=O)C1=CCCCC1=O.NC(=O)C1=CN([C@@H]2O[C@H](COP(=O)([O-])OP(=O)([O-])OC[C@H]3O[C@@H](N4C=NC5=C4N=CN=C5N)[C@H](O)[C@@H]3O)[C@@H](O)[C@H]2O)C=CC1.[H+]
Status: approved, chemically balanced.
Cross-references: MetaCyc HADTHAUERA-RXN; KEGG R05581

Enzymes curated in Swiss-Prot (1 proteins, 1 organisms):
- Thauera aromatica: had, 6-hydroxycyclohex-1-ene-1-carbonyl-CoA dehydrogenase (O87871; experimental; PMID:10406950)

Literature: PMID:10406950
